# Estrone glucuronide
KEGG compound C11133
Also called: Estrone 3-glucuronide; Estrone beta-D-glucuronide

## Properties
Formula: C24H30O8
Exact mass: 446.1941
Mol weight: 446.49

## Reactions
Estrone + UDP-glucuronate <=> Estrone glucuronide + UDP (R02358, EC 2.4.1.17)

## Pathways
Steroid hormone biosynthesis (map00140)

## Classification
Lipids > ST  Sterol lipids > ST02 Steroids > ST0201 C18 steroids (estrogens) and derivatives
Lipids > ST  Sterol lipids > ST05 Steroid conjugates > ST0501 Glucuronides

## Cross-references
CAS: 2479-90-5
PubChem: 13315
LIPIDMAPS: LMST05010011 LMST05020011
PDB-CCD: E3G[PDBj]
NIKKAJI: J468.255F
